Organism: Drosophila yakuba (Fruit fly)

Member: Ubiquinone biosynthesis protein COQ4 homolog, mitochondrial, gene GE22150, UniProt B4PJV6, EC 4.1.1.130
  a 4-hydroxy-3-methoxy-5-(all-trans-polyprenyl)benzoate + H(+) = a 2-methoxy-6-(all-trans-polyprenyl)phenol + CO2 [RHEA:81179]
  Cofactors: Zn(2+)
  Location: Mitochondrion inner membrane; Peripheral membrane protein; Matrix side
  Evidence for the pathway: by sequence model

Pathway: ubiquinone biosynthesis (cofactor biosynthesis) in Drosophila yakuba (Fruit fly).
